Cofactor biosynthesis in Methanocaldococcus jannaschii (strain ATCC 43067 / DSM 2661 / JAL-1 / JCM 10045 / NBRC 100440) (Methanococcus jannaschii)

Class: Cofactor biosynthesis

Member: 6-carboxymethyl-5-methyl-4-hydroxy-2-pyridinol synthase, gene hcgA (MJ0785), UniProt Q58195
  Cofactors: [4Fe-4S] cluster
  Function: Radical S-adenosyl methionine (SAM) enzyme involved in the biosynthesis of the iron-guanylylpyridinol (FeGP) cofactor used by [Fe]-hydrogenase (By similarity). It catalyzes the formation of 6-carboxymethyl-5-methyl-4-hydroxy-2-pyridinol (By similarity).
  Evidence for the pathway: by similarity
Member: Pyridinol guanylyltransferase HcgB, gene hcgB (MJ0488), UniProt Q57912, EC 2.7.7.109
  6-carboxymethyl-3,5-dimethyl-4-hydroxypyridin-2-ol + GTP + H(+) => guanylylpyridinol + diphosphate [RHEA:85479] PMID:24249552, PMID:28294213
  Cofactors: Mg(2+)
  Evidence for the pathway: curator inference (PMID:24249552, PMID:28294213)
Member: 6-carboxymethyl-5-methyl-4-hydroxypyridin-2-ol 3-C-methyltransferase HcgC, gene hcgC (MJ0489), UniProt Q57913, EC 2.1.1.400
  6-carboxymethyl-5-methyl-4-hydroxypyridin-2-ol + S-adenosyl-L-methionine => 6-carboxymethyl-3,5-dimethyl-4-hydroxypyridin-2-ol + S-adenosyl-L-homocysteine + H(+) [RHEA:85483]
  Function: SAM-dependent methyltransferase involved in the biosynthesis of the iron-guanylylpyridinol (FeGP) cofactor used by [Fe]-hydrogenase (By similarity). It catalyzes the transfer of a methyl group from S-adenosylmethionine to 6-carboxymethyl-5-methyl-4-hydroxy-2-pyridinol to form 6-carboxymethyl-3,5-dimethyl-4-hydroxy-2-pyridinol (By similarity). It is the product of one of the 7 hmd co-occurring genes (hcg), hcgA-G, which cluster with the [Fe]-hydrogenase-encoding gene hmd and are required for the biosynthesis of the FeGP cofactor (PubMed:27391308).
  Evidence for the pathway: curator inference
Member: Guanylylpyridinol adenylase HcgE, gene hcgE (MJ0693), UniProt Q58104, EC 2.7.7.110
  guanylylpyridinol + ATP + H(+) => guanylylpyridinol-AMP + diphosphate [RHEA:85487]
  Function: Adenylyltransferase involved in the biosynthesis of the iron-guanylylpyridinol (FeGP) cofactor used by [Fe]-hydrogenase (By similarity). It catalyzes the adenylation of the carboxy group of guanylylpyridinol to form guanylylpyridinol-AMP (By similarity).
  Evidence for the pathway: by similarity
Member: Iron-guanylylpyridinol cofactor biosynthesis protein HcgF, gene hcgF (MJ1251), UniProt Q58649, EC 2.3.1.-
  guanylylpyridinol-AMP + L-cysteinyl-[protein] => S-guanylylpyridinol-L-cysteinyl-[protein] + AMP + H(+) [RHEA:85899] PMID:25882909
  Function: Acyltransferase involved in the biosynthesis of the iron-guanylylpyridinol (FeGP) cofactor used by [Fe]-hydrogenase (PubMed:25882909). It catalyzes the transesterification of guanylylpyridinol-AMP produced by HcgE to afford a Cys(HcgF)-S-guanylylpyridinol thioester (PubMed:25882909). It is the product of one of the 7 hmd co-occurring genes (hcg), hcgA-G, which cluster with the [Fe]-hydrogenase-encoding gene hmd and are required for the biosynthesis of the FeGP cofactor (PubMed:25882909).
  Evidence for the pathway: experimental (PMID:25882909)
Member: Iron-guanylylpyridinol cofactor synthase, gene hcgG (MJ0787), UniProt Q58197
  Function: Probable radical S-adenosyl methionine (SAM) enzyme involved in the biosynthesis of the iron-guanylylpyridinol (FeGP) cofactor used by [Fe]-hydrogenase (By similarity). HcgG contributes to CO ligand formation and completes biosynthesis of the FeGP cofactor (By similarity).
  Evidence for the pathway: by similarity
